Curated chemical-gene interactions, Comparative Toxicogenomics Database
Organism: Oncorhynchus mykiss

Interactions in context:
- SLCO1D1 protein results in increased transport of the compound (PMID 25218291)

Effects on cell and tissue processes:
- arsenite inhibits the reaction [the compound results in decreased phosphoprotein phosphatase activity], in Jejunum (PMID 31301398)
- the compound results in decreased phosphoprotein phosphatase activity, in Jejunum (PMID 31301398)

Compound: cyanoginosin LR (MeSH C057862)
